Membrane primary amine oxidase (gene AOC3, UniProt Q16853, HMDBP00393, locus 17q21); also called Copper amine oxidase, HPAO, SSAO, Semicarbazide-sensitive amine oxidase, VAP-1, Vascular adhesion protein 1

Organism: Homo sapiens
EC: 1.4.3.21
Location: Membrane; Single-pass type II membrane protein
General function: Involved in copper ion binding
Specific function: Cell adhesion protein that participates in lymphocyte recirculation by mediating the binding of lymphocytes to peripheral lymph node vascular endothelial cells in an L-selectin-independent fashion. Has a monoamine oxidase activity. May play a role in adipogenesis.
Domains: Cu_amine_oxid (PF01179), Cu_amine_oxidN2 (PF02727), Cu_amine_oxidN3 (PF02728)

Reactions
reaction R02382 (experimental data)
reaction R02529 (experimental data)
reaction R02613 (experimental data)
reaction R03139 (experimental data)
reaction R04027 (experimental data)
reaction R04300 (experimental data)
reaction R06154 (experimental data)
reaction R06740 (experimental data)

Pathways
beta-Alanine metabolism (map00410); beta-Alanine metabolism (map00410); Carnosinuria, carnosinemia (SMP00493); GABA-Transaminase Deficiency (SMP00351); Glycine, serine and threonine metabolism (map00260); Phenylalanine metabolism (map00360); Tyrosine metabolism (map00350); Ureidopropionase Deficiency (SMP00492)

Associated metabolites
Calcium; Copper; 1,3-Diaminopropane; Ammonia; Dopamine; Methylamine; Tyramine; Pyruvaldehyde; Oxygen; Formaldehyde; 1-Phenylethylamine; Water; Aminoacetone; Cadaverine; Hydrogen peroxide; N-Methylputrescine; 3,4-Dihydroxyphenylacetaldehyde; Phenylacetaldehyde; Quinone; Topaquinone; 5-Aminopentanal; Phenelzine (PMID 1483111, 9570326, 19201819, 8539478, 17768678, 8694842); Hydralazine (PMID 11302941, 12970383, 15255812, 16116337, 17385063, 11061213, 9740313, 8694842, 2568436, 4091799, 6150080); 4-Hydroxyphenylacetaldehyde; Phenylethylamine; 3-Aminopropionaldehyde; Hydrogen Ion; 1-Methylpyrrolinium

Gene Ontology
Biological process: amine metabolic process; response to antibiotic; cell adhesion; inflammatory response
Cellular component: integral to membrane; plasma membrane; cell surface
Function: ion binding; cation binding; metal ion binding; binding; catalytic activity; transition metal ion binding; cofactor binding; oxidoreductase activity; quinone binding; oxidoreductase activity, acting on the ch-nh2 group of donors; oxidoreductase activity, acting on the ch-nh2 group of donors, oxygen as acceptor; copper ion binding; primary amine oxidase activity
Molecular function: protein homodimerization activity; calcium ion binding; copper ion binding; primary amine oxidase activity; quinone binding; aliphatic-amine oxidase activity; aminoacetone:oxygen oxidoreductase(deaminating) activity; phenethylamine:oxygen oxidoreductase (deaminating) activity; tryptamine:oxygen oxidoreductase (deaminating) activity; cation channel activity
Process: metabolic process; nitrogen compound metabolic process; oxidation reduction; amine metabolic process

References
PMID 19159218, PMID 14702039, PMID 15489334, PMID 15242332, PMID 16335952, PMID 8972912, PMID 9653080, PMID 14585497, PMID 17400359, PMID 19588076, PMID 16046623